Complex: SNARE complex (Stx1a, Snap25, Cplx2, Vamp2)
Species: Rattus norvegicus
Database: CORUM
Description: SNARE (N-ethylmaleimide-sensitive factor attachment protein receptor) complexes are responsible for membrane fusion in the secretory pathway.
Functions: vesicle fusion; synaptic vesicle transport; synaptic vesicle exocytosis
Purification: far western blotting
Reference: PMID 10777504

Subunits (4):
- Stx1a (syntaxin 1A): Syntaxin-1A
- Cplx2 (complexin 2): Complexin-2
- Vamp2 (vesicle-associated membrane protein 2): Vesicle-associated membrane protein 2
- Snap25 (synaptosome associated protein 25): Synaptosomal-associated protein 25
